RHEA:53760: allocholate + deoxycholoyl-CoA = allocholoyl-CoA + deoxycholate

Left side:
- allocholate: CHEBI:137661; formula C24H39O5, charge -1; SMILES C[C@H](CCC(=O)[O-])[C@H]1CC[C@H]2[C@@H]3[C@H](O)C[C@H]4C[C@H](O)CC[C@]4(C)[C@H]3C[C@H](O)[C@]12C
- deoxycholoyl-CoA [deoxycholoyl-CoA(4−)]: CHEBI:58810; formula C45H70N7O19P3S, charge -4; SMILES C[C@H](CCC(=O)SCCNC(=O)CCNC(=O)[C@H](O)C(C)(C)COP(=O)([O-])OP(=O)([O-])OC[C@H]1O[C@@H](n2cnc3c(N)ncnc32)[C@H](O)[C@@H]1OP(=O)([O-])[O-])[C@H]1CC[C@H]2[C@@H]3CC[C@@H]4C[C@H](O)CC[C@]4(C)[C@H]3C[C@H](O)[C@]12C
Right side:
- allocholoyl-CoA [allocholoyl-CoA(4−)]: CHEBI:137663; formula C45H70N7O20P3S, charge -4; SMILES C[C@H](CCC(=O)SCCNC(=O)CCNC(=O)[C@H](O)C(C)(C)COP(=O)([O-])OP(=O)([O-])OC[C@H]1O[C@@H](n2cnc3c(N)ncnc32)[C@H](O)[C@@H]1OP(=O)([O-])[O-])[C@H]1CC[C@H]2[C@@H]3[C@H](O)C[C@H]4C[C@H](O)CC[C@]4(C)[C@H]3C[C@H](O)[C@]12C
- deoxycholate: CHEBI:23614; formula C24H39O4, charge -1; SMILES C[C@H](CCC(=O)[O-])[C@H]1CC[C@H]2[C@@H]3CC[C@@H]4C[C@H](O)CC[C@]4(C)[C@H]3C[C@H](O)[C@]12C
Reaction SMILES (left to right): [H][C@]12C[C@H](O)CC[C@]1(C)[C@@]1([H])C[C@H](O)[C@@]3(C)[C@@]([H])(CC[C@]3([H])[C@H](C)CCC(=O)[O-])[C@]1([H])[C@H](O)C2.[H][C@]12CC[C@]3([H])[C@]([H])(C[C@H](O)[C@@]4(C)[C@@]3([H])CC[C@]4([H])[C@]([H])(C)CCC(=O)SCCNC(=O)CCNC(=O)[C@H](O)C(C)(C)COP(=O)([O-])OP(=O)([O-])OC[C@H]3O[C@@H](N4C=NC5=C4N=CN=C5N)[C@H](O)[C@@H]3OP(=O)([O-])[O-])[C@@]1(C)CC[C@@H](O)C2>>[H][C@]12C[C@H](O)CC[C@]1(C)[C@@]1([H])C[C@H](O)[C@@]3(C)[C@@]([H])(CC[C@]3([H])[C@]([H])(C)CCC(=O)SCCNC(=O)CCNC(=O)[C@H](O)C(C)(C)COP(=O)([O-])OP(=O)([O-])OC[C@H]3O[C@@H](N4C=NC5=C4N=CN=C5N)[C@H](O)[C@@H]3OP(=O)([O-])[O-])[C@]1([H])[C@H](O)C2.[H][C@]12CC[C@]3([H])[C@]([H])(C[C@H](O)[C@@]4(C)[C@@]3([H])CC[C@]4([H])[C@H](C)CCC(=O)[O-])[C@@]1(C)CC[C@@H](O)C2
Status: approved, chemically balanced.

Enzymes curated in Swiss-Prot (2 proteins, 1 organisms):
- Clostridium scindens (strain JCM 10418 / VPI 12708): baiK, Bile acid CoA-transferase BaiK (B4YST4; physiological direction left-to-right; experimental; PMID:22021638); baiF, Bile acid CoA-transferase BaiF (P19413; physiological direction left-to-right; experimental; PMID:22021638)

Literature: PMID:22021638
